mcm5 (ZFIN:ZDB-GENE-021209-1)
GO-CAM causal activity model. Organism: Danio rerio.

Annotated activities:
- mcm5 acts causally upstream of or within mitotic cell cycle [mutant phenotype: PMID 16339308]
- mcm5 acts causally upstream of or within negative regulation of apoptotic process [mutant phenotype: PMID 16339308]
- mcm5 acts causally upstream of or within chordate embryonic development [mutant phenotype: PMID 21358633]